senecionine N-oxide biosynthesis (MetaCyc pathway)

1 reaction in ModelSEED biochemistry, ordered through shared intermediates.

1. NADPH + O2 + H+ + Senecionine => H2O + NADP + Senecionine N-oxide
  senecionine,NADPH:oxygen oxidoreductase (N-oxide-forming), rxn05101; EC 1.14.13.101

Classes: Alkaloid Biosynthesis; Nitrogen-Containing Secondary Compound Biosynthesis; Secondary Metabolite Biosynthesis